HAS2 (Homo sapiens): relations recorded in Recon X
The pairs below are inferred automatically from reactions and complexes. Any citations are for those, not for the pair itself.

HAS2 catalyses a step that follows the step catalysed by GALE [PMID 8651928, 8798477, 8798544, 9083017, 12512858]; HAS3 [PMID 8651928, 8798477, 8798544, 9083017, 12512858]; SLC35D1 [PMID 8651928, 8798477, 8798544, 9083017, 11322953, 12512858]; SLC35D2 [PMID 8651928, 8798477, 8798544, 9083017, 12512858, 15082721 and 1 more]; UAP1 [PMID 8025165, 8651928, 8798477, 8798544, 9083017, 9603950 and 1 more]; UAP1L1 [PMID 8651928, 8798477, 8798544, 9083017, 9603950, 12512858]; UGDH [PMID 8651928, 8798477, 8798544, 9083017, 9296457, 9737970 and 1 more].
HAS2 catalyses a step that precedes the step catalysed by CMPK1 [PMID 8651928, 8798477, 8798544, 9083017, 10462544, 11912132 and 1 more]; HAS3 [PMID 8651928, 8798477, 8798544, 9083017, 12512858]; NME1 [PMID 8651928, 8798477, 8798544, 9083017, 9924799, 12512858]; NME2 [PMID 8651928, 8798477, 8798544, 9083017, 9924799, 12512858]; NME3 [PMID 8651928, 8798477, 8798544, 9083017, 12512858]; NME6 [PMID 8651928, 8798477, 8798544, 9083017, 12512858]; RRM1 [PMID 8651928, 8798477, 8798544, 9083017, 12512858, 14729598 and 1 more]; RRM2 [PMID 8651928, 8798477, 8798544, 9083017, 12512858, 14729598 and 1 more]; SI [PMID 8651928, 8798477, 8798544, 9083017, 11945275, 12512858].
HAS2 controls consumption of 3-(4-deoxy-beta-D-gluc-4-enosyluronic acid)-N-acetyl-D-glucosamine [PMID 8651928, 8798477, 8798544, 9083017, 12512858]; UDP-N-acetyl-alpha-D-glucosamine(2-) [PMID 8651928, 8798477, 8798544, 9083017, 12512858]; UDP-alpha-D-glucuronate(3-) [PMID 8651928, 8798477, 8798544, 9083017, 12512858].
HAS2 controls production of 3-(4-deoxy-beta-D-gluc-4-enosyluronic acid)-N-acetyl-D-glucosamine [PMID 8651928, 8798477, 8798544, 9083017, 12512858]; UDP(3-) [PMID 8651928, 8798477, 8798544, 9083017, 12512858]; hyaluronic acid [PMID 8651928, 8798477, 8798544, 9083017, 11318944, 12512858].